Net Expression Inhibits the Growth of Pancreatic Ductal Adenocarcinoma Cell PL45 In Vitro and In Vivo
Net Expression Inhibits the Growth of Pancreatic Ductal Adenocarcinoma Cell PL45 In Vitro and In Vivo . Baiwen Li, et al. PLoS One. 2013;8(2):e57818. PMC3585156, Figure 5

Net inhibits the growth of pancreatic ductal adenocarcinoma cell by inhibiting the expression of c-fos, subsequently inactivating the transcription activity of AP-1, followed by activation of p21 to antagonize the effects of Cyclin D/CDK4 on cell cycle progression, and ultimately leading to cell death. On the contrary, phosphorylation of Net is activated by intra or extracellular stimulation signals through Ras-MAPKs pathway, which results in downregulation of Net expression and lack of inhibitory ability on c-fos transcription, thus promoting cell proliferation.

Possible Homo sapiens genes, matched automatically to the figure's text: CDK4, CDK2, SRF
